Organism: Escherichia coli O157:H7 (strain EC4115 / EHEC)

Member: Bifunctional protein FolD, gene folD (ECH74115_0630), UniProt B5YPP4, EC 1.5.1.5, 3.5.4.9
  (6R)-5,10-methylene-5,6,7,8-tetrahydrofolate + NADP(+) = (6R)-5,10-methenyltetrahydrofolate + NADPH [RHEA:22812]
  (6R)-5,10-methenyltetrahydrofolate + H2O = (6R)-10-formyltetrahydrofolate + H(+) [RHEA:23700]
  Evidence for the pathway: by sequence model
Member: Serine hydroxymethyltransferase, gene glyA (ECH74115_3784), UniProt B5Z123, EC 2.1.2.1
  (6R)-5,10-methylene-5,6,7,8-tetrahydrofolate + glycine + H2O = (6S)-5,6,7,8-tetrahydrofolate + L-serine [RHEA:15481]
  Cofactors: pyridoxal 5'-phosphate
  Location: Cytoplasm
  Evidence for the pathway: by sequence model

Pathway: tetrahydrofolate interconversion (one-carbon metabolism) in Escherichia coli O157:H7 (strain EC4115 / EHEC).
